AHCYL2 (Homo sapiens): relations recorded in Comparative Toxicogenomics Database
This database curates links between chemicals and genes. Its gene-to-gene pairs are inferred by rule, often only because both genes are linked to the same chemical, so the cited papers may not show a direct effect.

AHCYL2 has its expression controlled by FGF2 [PMID 37664457].
AHCYL2 has its state changed by ABCC1 [PMID 12018890, 23052202, 26598702]; AQP9 [PMID 15336539, 16968895, 19100828, 23563754, 25953102, 26598702]; CSF3 [PMID 22940758, 26598702]; SLC2A1 [PMID 17064664, 26598702].
AHCYL2 is affected by 2,2',4,4'-Tetrabromodiphenyl ether [PMID 31675489]; 2,4,6-tribromophenol [PMID 31675489]; 2,4-dibromophenyl 2,4,6-tribromophenyl ether [PMID 31675489]; 3,3',5,5'-tetrabromobisphenol A [PMID 31675489]; Arsenic Trioxide [PMID 26598702]; Resveratrol [PMID 23557933]; aristolochic acid A [PMID 33212167]; atrazine [PMID 22378314]; benzo[a]pyrene [PMID 26238291, 27901495]; bisphenol A [PMID 29275510, 31675489, 33221593]; crocidolite asbestos [PMID 29523930]; cyclosporin A [PMID 25562108]; decabromodiphenyl ether [PMID 31675489]; doxorubicin [PMID 29803840]; ivermectin [PMID 32959892]; methylmercury chloride [PMID 28001369]; nitrogen oxide [PMID 28151741]; ozone [PMID 35430440]; silicon dioxide [PMID 25895662]; sunitinib [PMID 31533062]; temozolomide [PMID 31758290]; tunicamycin [PMID 22378314]; urethane [PMID 28818685]; valproic acid [PMID 23179753, 27188386, 29154799].